Hepoxilin A3 (cpd02946) in ModelSEED biochemistry

formula C20H31O4, charge -1, mass 335.0; SMILES CCCCC/C=C\C[C@@H]1O[C@@H]1/C=C/C(O)C/C=C\CCCC(=O)[O-]; InChIKey SGTUOBURCVMACZ-CIQDQOFUSA-M

Synonyms: (5Z,9E)-8-hydroxy-10-{(2R,3S)-3-[(2Z)-oct-2-en-1-yl]oxiran-2-yl}deca-5,9-dienoate; (5Z,9E,14Z)-(8xi,11R,12S)-11,12-Epoxy-8-hydroxyicosa-5,9,14- trienoate; (5Z,9E,14Z)-(8xi,11R,12S)-11,12-Epoxy-8-hydroxyicosa-5,9,14-trienoate; (5Z,9E,14Z)-(8xi,11R,12S)-11,12-Epoxy-8-hydroxyicosa-5,9,14-trienoic acid; (5Z,9E,14Z)-(8xi,11R,12S)-11,12-epoxy-8-hydroxyicosa-5,9,14-trienoate

KEGG C04849; MetaCyc CPD-2044; ChEBI 57449

Formed in:
- 12(S)-HPETE <=> Hepoxilin A3 (rxn04845, EC 5.4.4.-)
Consumed in:
- H2O + Hepoxilin A3 <=> Trioxilin A3 (rxn03161, EC 3.3.2.7)
- H2O + Hepoxilin A3 <=> (5Z,9E,14Z)-(8xi,11xi,12S)-8,11,12-trihydroxyicosa-5,9,14-trienoate (rxn49084)